isoleucine biosynthesis (PW000818)

Organism: Escherichia coli K-12 MG1655
Source: ECMDB

Proteins:
Acetolactate synthase isozyme 1 large subunit (ilvB, b3671, P08142); Acetolactate synthase isozyme 1 small subunit (ilvN, b3670, P0ADF8); Acetolactate synthase isozyme 2 large subunit (ilvG, b4488, P00892); Acetolactate synthase isozyme 2 small subunit (ilvM, b3769, P0ADG1); Acetolactate synthase isozyme 3 large subunit (ilvI, b0077, P00893); Acetolactate synthase isozyme 3 small subunit (ilvH, b0078, P00894); Branched-chain amino acid transport system 2 carrier protein (brnQ, b0401, P0AD99); Branched-chain-amino-acid aminotransferase (ilvE, b3770, P0AB80); Dihydroxy-acid dehydratase (ilvD, b3771, P05791); High-affinity branched-chain amino acid transport ATP-binding protein livF (livF, b3454, P22731); High-affinity branched-chain amino acid transport ATP-binding protein livG (livG, b3455, P0A9S7); High-affinity branched-chain amino acid transport system permease protein livH (livH, b3457, P0AEX7); High-affinity branched-chain amino acid transport system permease protein livM (livM, b3456, P22729); Ketol-acid reductoisomerase (ilvC, b3774, P05793); Leu/Ile/Val-binding protein (livJ, b3460, P0AD96); Threonine dehydratase biosynthetic (ilvA, b3772, P04968)

Metabolites:
(2Z)-2-aminobut-2-enoate; (R) 2,3-Dihydroxy-3-methylvalerate; 2-Aceto-2-hydroxy-butyrate; 2-Iminobutanoate; 2-Keto-3-methyl-valerate; 2-Ketobutyric acid; 3-Methyl-2-oxovaleric acid; ADP; Adenosine triphosphate; Ammonium; Carbon dioxide; Hydrogen ion; L-Glutamate; L-Isoleucine; L-Threonine; NADP; NADPH; Oxoglutaric acid; Phosphate; Pyruvic acid; Sodium; Water

Reactions of these enzymes among the pathway's metabolites:
1. L-Isoleucine + Adenosine triphosphate + Water => L-Isoleucine + Adenosine diphosphate + Phosphate + Hydrogen ion + ADP; enzyme: High-affinity branched-chain amino acid transport ATP-binding protein livF (livF), High-affinity branched-chain amino acid transport ATP-binding protein livG (livG), High-affinity branched-chain amino acid transport system permease protein livH (livH), High-affinity branched-chain amino acid transport system permease protein livM (livM), Leu/Ile/Val-binding protein (livJ)
2. (R) 2,3-Dihydroxy-3-methylvalerate => Water + 3-Methyl-2-oxovaleric acid; enzyme: Dihydroxy-acid dehydratase (ilvD)
3. L-Threonine => 2-Ketobutyric acid + Ammonium (PMID 21988831); enzyme: Threonine dehydratase biosynthetic (ilvA)